B4GALT7
Organism: Homo sapiens

Complexes listed under this subunit:
- B4GALT7 x2 [PDB; PDB:4irp, PDB:4irq]